The Leptospira Porin OmpL1 (LP-OmpL1) Family (TC 1.B.37)
========================================================

Transporter Classification Database family. Class 1: Channels/Pores; subclass 1.B: β-Barrel Porins.

Spirochetes of the genus Leptospira possess integral outer membrane β-porins, OmpL1, that can form trimeric structures (Shang et al., 1995). OmpL1 has been reconstituted in planar lipid bilayers where an average single channel conductance of 1.1 nS, similar to the major porin activity of native leptospiral membranes, was demonstrated. Haake and Matsunaga (2010) have reviewed the properties of Leptospiral outer membrane proteins.

The reaction catalyzed by OmpL1 is:

small molecules (periplasm) small molecules (out)